Pathway figure: MACF1 overexpression in BMSCs alleviates senile osteoporosis in mice through TCF4/miR-335–5p signaling pathway
Paper: MACF1 overexpression in BMSCs alleviates senile osteoporosis in mice through TCF4/miR-335–5p signaling pathway. Kewen Zhang, et al. J Orthop Translat. 2023 Mar;39:177-190. PMC10036500, AF1
Possible Homo sapiens genes, matched automatically to the figure's text: MACF1, APC, PROC, CSNK1A1, RPSA, LRP1, PTPRA, MVP, AXIN1, AXIN2, CTNNB1, TCF4, TCF7L2, WNT1, WNT2, WNT2B, WNT3, WNT3A, WNT4, WNT6, WNT7A, WNT7B, WNT8A, WNT8B, WNT9A, WNT9B, WNT10A, WNT10B, WNT11, WNT16, WNT5A, WNT5B, FZD1, FZD10, FZD2, FZD3, FZD4, FZD5, FZD6, FZD7, FZD8, FZD9

Caption: Figure
